LexA - Comamonadaceae
Comamonadaceae, RegPrecise 3

Biological process: SOS response
Effector: DNA damage
Regulator family: LexA
Regulator type: Transcription factor
Regulation mode: repressor
Genomes: Acidovorax sp. JS42 (12 genes); Polaromonas sp. JS666 (13 genes); Rhodoferax ferrireducens DSM 15236 (11 genes); Polaromonas naphthalenivorans CJ2 (9 genes); Verminephrobacter eiseniae EF01-2 (3 genes); Leptothrix cholodnii SP-6 (7 genes); Acidovorax avenae subsp. citrulli AAC00-1 (18 genes); Delftia acidovorans SPH-1 (9 genes); Comamonas testosteroni KF-1 (11 genes); Methylibium petroleiphilum PM1 (14 genes); Variovorax paradoxus S110 (12 genes)
Most common sites: TACTGTTCAAGCATCCAGCC, TGCTGGATGAAATCACAGTA, AACTGGGTATTTATCCAGTA, AACTGTTCAAAAATACAGAT, TACTGGATTAAAAAACAGTA, TCCTGGTTTTATATCCAGCA

Regulated gene orthologs, most conserved first:
- lexA (SOS-response repressor and protease LexA (EC 3.4.21.88)): 11 of 11 genomes (Ajs_2310, Bpro_2954, Rfer_2994, Pnap_1918, Veis_4912, Lcho_2082, Aave_2558, Daci_3565, CtesDRAFT_1157, Mpe_A1866, Vapar_2636)
- recA (Recombinase A): 11 of 11 genomes (Ajs_4001, Bpro_4685, Rfer_3948, Pnap_3956, Veis_0355, Lcho_0497, Aave_4640, Daci_0874, CtesDRAFT_3877, Mpe_A0075, Vapar_5195)
- imuA (Predicted RecA/RadA recombinase): 10 of 11 genomes (Ajs_1965, Bpro_2386, Rfer_1225, Pnap_4894, Lcho_2901, Aave_2670, Daci_4263, CtesDRAFT_1921, Mpe_B0617, Vapar_3206)
- imuB (DNA polymerase-like protein PA0670): 10 of 11 genomes (Ajs_1966, Bpro_2387, Rfer_1226, Pnap_4895, Lcho_2902, Aave_2671, Daci_4262, CtesDRAFT_1920, Mpe_B0618, Vapar_3205)
- recX (Regulatory protein RecX): 10 of 11 genomes (Ajs_4002, Bpro_4684, Rfer_3947, Pnap_3955, Lcho_0496, Aave_4641, Daci_0873, CtesDRAFT_3876, Mpe_A0074, Vapar_5194)
- dnaE2 (DNA polymerase III alpha subunit (EC 2.7.7.7)): 9 of 11 genomes (Ajs_1967, Bpro_2388, Rfer_1227, Pnap_4896, Aave_2672, Daci_4261, CtesDRAFT_1919, Mpe_B0619, Vapar_3204)
- parE (Topoisomerase IV subunit B (EC 5.99.1.-)): 7 of 11 genomes (Ajs_1014, Bpro_3165, Rfer_2642, Pnap_1199, Veis_1664, Aave_1340, CtesDRAFT_5182)
- PF04055 (DNA repair photolyase): 7 of 11 genomes (Ajs_2803, Bpro_3135, Lcho_2079, Aave_2176, Daci_2403, Mpe_A2509, Vapar_1693)
- parC (Topoisomerase IV subunit A (EC 5.99.1.-)): 6 of 11 genomes (Ajs_1016, Bpro_3163, Rfer_2641, Pnap_1201, Aave_1342, CtesDRAFT_5184)
- PF06733 (DinG family ATP-dependent helicase CPE1197): 5 of 11 genomes (Ajs_2428, Aave_0185, Daci_5813, CtesDRAFT_1894, Vapar_2806)
- yjbJ (Conserved hypothetical protein, similar to lytic transglycosylase): 5 of 11 genomes (Ajs_1015, Bpro_3164, Pnap_1200, Aave_1341, CtesDRAFT_5183)
- PF08774 (Hypothetical protein, restriction endonuclease-like VRR-NUC domain): 3 of 11 genomes (Ajs_2429, Daci_5814, CtesDRAFT_1895)
- umuD (DNA polymerase V, subunit UmuD): 3 of 11 genomes (Bpro_4982, Rfer_4342, Mpe_B0048)
- umuC (DNA polymerase V, subunit UmuC): 3 of 11 genomes (Bpro_4983, Rfer_4341, Mpe_B0052)
- Aave_0184 (Conserved hypothetical protein): 3 of 11 genomes (Aave_0184, Mpe_A0910, Vapar_3203)
- radA (DNA repair protein RadA): 2 of 11 genomes (Bpro_0200, Rfer_0500)
